Asbestos, Crocidolite (part 2 of 3)
Homo sapiens, Comparative Toxicogenomics Database, MeSH D017638

- clinoptilolite inhibits the reaction [Asbestos, Crocidolite results in increased expression of CXCL8 mRNA] (PMID 32123850)
- Dimethyl Sulfoxide inhibits the reaction [Asbestos, Crocidolite results in increased secretion of CXCL8 protein] (PMID 10022265, 8969274)
- Genistein inhibits the reaction [Asbestos, Crocidolite results in increased secretion of CXCL8 protein] (PMID 8969274)
- herbimycin affects the reaction [Asbestos, Crocidolite results in increased secretion of CXCL8 protein] (PMID 8969274)
- IL1RN protein inhibits the reaction [Asbestos, Crocidolite results in increased secretion of CXCL8 protein] (PMID 28056339)
- Interleukin 1 Receptor Antagonist Protein inhibits the reaction [Asbestos, Crocidolite results in increased expression of CXCL8 mRNA] (PMID 23937860)
- N-(2-(4-bromocinnamylamino)ethyl)-5-isoquinolinesulfonamide inhibits the reaction [Asbestos, Crocidolite results in increased secretion of CXCL8 protein] (PMID 8969274)
- NLRP3 protein affects the reaction [Asbestos, Crocidolite results in increased secretion of CXCL8 protein] (PMID 28056339)
- RTKI cpd inhibits the reaction [Asbestos, Crocidolite results in increased secretion of CXCL8 protein] (PMID 21762757)
- SOD1 protein promotes the reaction [Asbestos, Crocidolite results in increased secretion of CXCL8 protein] (PMID 16272461)
- Staurosporine inhibits the reaction [Asbestos, Crocidolite results in increased secretion of CXCL8 protein] (PMID 8969274)
- tetramethylthiourea inhibits the reaction [Asbestos, Crocidolite results in increased expression of CXCL8 mRNA] (PMID 8969274)
- tetramethylthiourea inhibits the reaction [Asbestos, Crocidolite results in increased secretion of CXCL8 protein] (PMID 10022265, 8969274)
- TNF protein inhibits the reaction [Asbestos, Crocidolite results in increased secretion of CXCL8 protein] (PMID 19041333)
- DUSP1 protein affects the susceptibility to Asbestos, Crocidolite (PMID 17507666)
- MAPK14 protein promotes the reaction [Asbestos, Crocidolite results in increased expression of DUSP6 protein] (PMID 18314537)
- SB 203580 inhibits the reaction [Asbestos, Crocidolite results in increased expression of DUSP6 mRNA] (PMID 18314537)
- 4-((3-bromophenyl)amino)-6,7-dimethoxyquinazoline inhibits the reaction [Asbestos, Crocidolite results in increased phosphorylation of EGFR protein] (PMID 16908449)
- Asbestos, Crocidolite results in decreased activity of and results in decreased phosphorylation of EGFR protein (PMID 15626777)
- Cytochalasin B inhibits the reaction [Asbestos, Crocidolite results in decreased phosphorylation of EGFR protein] (PMID 15626777)
- Cytochalasin D inhibits the reaction [Asbestos, Crocidolite results in decreased phosphorylation of EGFR protein] (PMID 15626777)
- Deferoxamine inhibits the reaction [Asbestos, Crocidolite results in decreased activity of and results in decreased phosphorylation of EGFR protein] (PMID 15626777)
- EGFR protein affects the reaction [Asbestos, Crocidolite results in increased phosphorylation of MAPK1 protein] (PMID 16908449)
- EGFR protein affects the reaction [Asbestos, Crocidolite results in increased phosphorylation of MAPK3 protein] (PMID 16908449)
- Phytic Acid inhibits the reaction [Asbestos, Crocidolite results in decreased phosphorylation of EGFR protein] (PMID 15626777)
- SOD1 protein inhibits the reaction [Asbestos, Crocidolite results in increased phosphorylation of EGFR protein] (PMID 16908449)
- clinoptilolite inhibits the reaction [Asbestos, Crocidolite results in increased expression of EGR1 mRNA] (PMID 32123850)
- 2-(4-morpholinyl)-8-phenyl-4H-1-benzopyran-4-one inhibits the reaction [Asbestos, Crocidolite results in increased expression of F3 mRNA] (PMID 15371228)
- calphostin complex inhibits the reaction [Asbestos, Crocidolite results in increased expression of F3 mRNA] (PMID 15371228)
- Lithium Chloride inhibits the reaction [Asbestos, Crocidolite results in increased expression of F3 mRNA] (PMID 15371228)
- SB 203580 inhibits the reaction [Asbestos, Crocidolite results in increased expression of F3 mRNA] (PMID 15371228)
- Staurosporine inhibits the reaction [Asbestos, Crocidolite results in increased expression of F3 mRNA] (PMID 15371228)
- U 0126 inhibits the reaction [Asbestos, Crocidolite results in increased expression of F3 mRNA] (PMID 15371228)
- IL1RN protein promotes the reaction [Asbestos, Crocidolite results in increased secretion of FGF2 protein] (PMID 28056339)
- NLRP3 protein affects the reaction [Asbestos, Crocidolite results in increased secretion of FGF2 protein] (PMID 28056339)
- RTKI cpd inhibits the reaction [Asbestos, Crocidolite results in increased secretion of FLT1 protein] (PMID 21762757)
- FOSL1 protein promotes the reaction [Asbestos, Crocidolite results in increased expression of MET mRNA] (PMID 12839939)
- Asbestos, Crocidolite binds to and results in decreased activity of G6PD protein (PMID 11978496)
- Asbestos, Crocidolite results in increased expression of and results in increased activity of GGT1 protein (PMID 31388672)
- 2-(2-amino-3-methoxyphenyl)-4H-1-benzopyran-4-one inhibits the reaction [Asbestos, Crocidolite results in increased expression of GREM1 mRNA] (PMID 17975199)
- 4-(5-benzo(1,3)dioxol-5-yl-4-pyridin-2-yl-1H-imidazol-2-yl)benzamide inhibits the reaction [Asbestos, Crocidolite results in increased expression of GREM1 mRNA] (PMID 17975199)
- U 0126 inhibits the reaction [Asbestos, Crocidolite results in increased expression of GREM1 mRNA] (PMID 17975199)
- ferric nitrilotriacetate inhibits the reaction [Asbestos, Crocidolite results in increased activity of HIF1A protein] (PMID 18385176)
- Asbestos, Crocidolite affects the localization of and results in increased secretion of HMGB1 protein (PMID 20616036)
- Interleukin 1 Receptor Antagonist Protein inhibits the reaction [Asbestos, Crocidolite results in increased secretion of HMGB1 protein] (PMID 23937860)
- NLRP3 protein promotes the reaction [Asbestos, Crocidolite results in increased secretion of HMGB1 protein] (PMID 23937860)
- TNF protein inhibits the reaction [Asbestos, Crocidolite results in increased secretion of HMGB1 protein] (PMID 23937860)
- manganese protoporphyrin inhibits the reaction [Asbestos, Crocidolite results in decreased activity of HMGCR protein] (PMID 21257924)
- tempol inhibits the reaction [Asbestos, Crocidolite results in decreased activity of HMGCR protein] (PMID 21257924)
- [Asbestos, Crocidolite results in decreased susceptibility to Asbestos, Crocidolite] which results in decreased expression of IFNG protein (PMID 22608188)
- [Asbestos, Crocidolite results in decreased susceptibility to Asbestos, Crocidolite] which results in increased expression of IL10 protein (PMID 22608188)
- IL1RN protein inhibits the reaction [Asbestos, Crocidolite results in increased secretion of IL18 protein] (PMID 28056339)
- acetovanillone inhibits the reaction [Asbestos, Crocidolite results in increased secretion of IL1B protein] (PMID 18403674)
- [Asbestos, Crocidolite co-treated with IL1B protein] results in increased abundance of 3-nitrotyrosine (PMID 9698594)
- [Asbestos, Crocidolite co-treated with IL1B protein] results in increased abundance of Nitrates (PMID 9698594)
- [Asbestos, Crocidolite co-treated with IL1B protein] results in increased expression of NOS2 mRNA (PMID 9698594)
- [Asbestos, Crocidolite co-treated with IL1B protein] results in increased expression of NOS2 protein (PMID 9698594)
- Asbestos, Crocidolite promotes the reaction [IL1B protein results in increased abundance of Nitric Oxide] (PMID 9698594)
- Asbestos, Crocidolite promotes the reaction [TNF protein results in increased secretion of IL1B protein] (PMID 23937860)
- Asbestos, Crocidolite results in increased expression of and results in increased secretion of IL1B protein (PMID 24760326)
- Cytochalasin B inhibits the reaction [Asbestos, Crocidolite promotes the reaction [IL1B protein results in increased abundance of Nitric Oxide]] (PMID 9698594)
- Cytochalasin D inhibits the reaction [Asbestos, Crocidolite results in increased secretion of IL1B protein] (PMID 18403674, 24760326)
- diphenyleneiodonium inhibits the reaction [Asbestos, Crocidolite results in increased secretion of IL1B protein] (PMID 18403674)
- Interleukin 1 Receptor Antagonist Protein inhibits the reaction [Asbestos, Crocidolite results in increased expression of IL1B mRNA] (PMID 23937860)
- Interleukin 1 Receptor Antagonist Protein inhibits the reaction [Asbestos, Crocidolite results in increased secretion of IL1B protein] (PMID 23937860)
- latrunculin A inhibits the reaction [Asbestos, Crocidolite results in increased secretion of IL1B protein] (PMID 18403674)
- NLRP3 protein affects the reaction [Asbestos, Crocidolite results in increased secretion of IL1B protein] (PMID 18403674)
- NLRP3 protein promotes the reaction [Asbestos, Crocidolite results in increased secretion of IL1B protein] (PMID 23937860)
- pimagedine inhibits the reaction [Asbestos, Crocidolite promotes the reaction [IL1B protein results in increased abundance of Nitric Oxide]] (PMID 9698594)
- Potassium Chloride inhibits the reaction [Asbestos, Crocidolite results in increased secretion of IL1B protein] (PMID 18403674)
- PYCARD protein affects the reaction [Asbestos, Crocidolite results in increased secretion of IL1B protein] (PMID 18403674)
- ROCK1 protein promotes the reaction [Asbestos, Crocidolite results in increased secretion of IL1B protein] (PMID 24760326)
- ROCK2 protein promotes the reaction [Asbestos, Crocidolite results in increased secretion of IL1B protein] (PMID 24760326)
- TNF protein promotes the reaction [Asbestos, Crocidolite results in increased secretion of IL1B protein] (PMID 23937860)
- tyrosyl-valyl-alanyl-aspartic acid fluoromethyl ketone inhibits the reaction [Asbestos, Crocidolite results in increased secretion of IL1B protein] (PMID 24760326)
- Y 27632 inhibits the reaction [Asbestos, Crocidolite results in increased expression of and results in increased secretion of IL1B protein] (PMID 24760326)
- IL1RN protein inhibits the reaction [Asbestos, Crocidolite results in increased secretion of IL6 protein] (PMID 28056339)
- IL1RN protein inhibits the reaction [Asbestos, Crocidolite results in increased secretion of TFPI2 protein] (PMID 28056339)
- [TNF protein co-treated with Asbestos, Crocidolite] results in increased secretion of IL1RN protein (PMID 23937860)
- 1,2-Dipalmitoylphosphatidylcholine inhibits the reaction [Asbestos, Crocidolite results in increased secretion of IL6 protein] (PMID 19041333)
- 1,3-dimethylthiourea inhibits the reaction [Asbestos, Crocidolite results in increased secretion of IL6 protein] (PMID 10022265, 9378980)
- Acetylcysteine inhibits the reaction [Asbestos, Crocidolite results in increased secretion of IL6 protein] (PMID 10022265, 21762757, 9378980)
- Asbestos, Crocidolite promotes the reaction [NFKB1 protein binds to IL6 promoter] (PMID 10022265, 9378980)
- Asbestos, Crocidolite promotes the reaction [RELA protein binds to IL6 promoter] (PMID 10022265, 9378980)
- Asbestos, Crocidolite promotes the reaction [TNF protein results in increased secretion of IL6 protein] (PMID 23937860)
- Dimethyl Sulfoxide inhibits the reaction [Asbestos, Crocidolite results in increased secretion of IL6 protein] (PMID 10022265, 9378980)
- Interleukin 1 Receptor Antagonist Protein inhibits the reaction [Asbestos, Crocidolite results in increased expression of IL6 mRNA] (PMID 23937860)
- Interleukin 1 Receptor Antagonist Protein inhibits the reaction [Asbestos, Crocidolite results in increased secretion of IL6 protein] (PMID 23937860)
- NLRP3 protein affects the reaction [Asbestos, Crocidolite results in increased secretion of IL6 protein] (PMID 28056339)
- prolinedithiocarbamate inhibits the reaction [Asbestos, Crocidolite results in increased secretion of IL6 protein] (PMID 21762757)
- tetramethylthiourea inhibits the reaction [Asbestos, Crocidolite promotes the reaction [NFKB1 protein binds to IL6 promoter]] (PMID 10022265)
- tetramethylthiourea inhibits the reaction [Asbestos, Crocidolite promotes the reaction [RELA protein binds to IL6 promoter]] (PMID 10022265)
- tetramethylthiourea inhibits the reaction [Asbestos, Crocidolite results in increased secretion of IL6 protein] (PMID 10022265, 9378980)
- TNF protein inhibits the reaction [Asbestos, Crocidolite results in increased secretion of IL6 protein] (PMID 19041333)
- TNF protein promotes the reaction [Asbestos, Crocidolite results in increased secretion of IL6 protein] (PMID 23937860)
- 2-(2-amino-3-methoxyphenyl)-4H-1-benzopyran-4-one inhibits the reaction [Asbestos, Crocidolite results in increased phosphorylation of MAPK1 protein] (PMID 16908449, 16966607, 22573546)
- 4-((3-bromophenyl)amino)-6,7-dimethoxyquinazoline inhibits the reaction [Asbestos, Crocidolite results in increased phosphorylation of MAPK1 protein] (PMID 16908449)
- MAPK1 mRNA results in decreased susceptibility to Asbestos, Crocidolite (PMID 21454801)
- RTKI cpd inhibits the reaction [Asbestos, Crocidolite results in increased phosphorylation of MAPK1 protein] (PMID 21762757)
- SOD1 protein inhibits the reaction [Asbestos, Crocidolite results in increased phosphorylation of MAPK1 protein] (PMID 16908449)
- U 0126 inhibits the reaction [Asbestos, Crocidolite results in increased phosphorylation of MAPK1 protein] (PMID 21454801)
- Asbestos, Crocidolite results in decreased expression of and results in decreased phosphorylation of MAPK14 protein (PMID 17191120)
- Asbestos, Crocidolite results in decreased phosphorylation of and results in decreased activity of MAPK14 protein (PMID 17507666)
- Asbestos, Crocidolite results in increased phosphorylation of and results in increased activity of MAPK14 protein (PMID 14962975, 17507666)
- Cycloheximide inhibits the reaction [Asbestos, Crocidolite results in decreased phosphorylation of MAPK14 protein] (PMID 17507666)
- SOD1 protein promotes the reaction [Asbestos, Crocidolite results in increased phosphorylation of and results in increased activity of MAPK14 protein] (PMID 14962975)
- triptolide inhibits the reaction [Asbestos, Crocidolite results in decreased phosphorylation of MAPK14 protein] (PMID 17507666)
- Vanadates inhibits the reaction [Asbestos, Crocidolite results in decreased phosphorylation of MAPK14 protein] (PMID 17507666)
- 2-(2-amino-3-methoxyphenyl)-4H-1-benzopyran-4-one inhibits the reaction [Asbestos, Crocidolite results in increased phosphorylation of MAPK3 protein] (PMID 16908449, 16966607, 22573546)
- 4-((3-bromophenyl)amino)-6,7-dimethoxyquinazoline inhibits the reaction [Asbestos, Crocidolite results in increased phosphorylation of MAPK3 protein] (PMID 16908449)
- RTKI cpd inhibits the reaction [Asbestos, Crocidolite results in increased phosphorylation of MAPK3 protein] (PMID 21762757)
- SOD1 protein inhibits the reaction [Asbestos, Crocidolite results in increased phosphorylation of MAPK3 protein] (PMID 16908449)
- U 0126 inhibits the reaction [Asbestos, Crocidolite results in increased phosphorylation of MAPK3 protein] (PMID 21454801)
- Asbestos, Crocidolite results in decreased expression of and results in decreased phosphorylation of MAPK9 protein (PMID 17191120)
- 3-aminobenzamide inhibits the reaction [Asbestos, Crocidolite results in increased expression of MIR126 mRNA] (PMID 32006662)
- [Decitabine co-treated with 3-aminobenzamide] inhibits the reaction [Asbestos, Crocidolite results in increased expression of MIR126 mRNA] (PMID 32006662)
- Decitabine inhibits the reaction [Asbestos, Crocidolite results in increased expression of MIR126 mRNA] (PMID 32006662)
- RTKI cpd promotes the reaction [Asbestos, Crocidolite results in increased expression of MIR126 mRNA] (PMID 32006662)
- RTKI cpd inhibits the reaction [Asbestos, Crocidolite results in increased expression of MIR222 mRNA] (PMID 32006662)
- Mevalonic Acid inhibits the reaction [Asbestos, Crocidolite affects the localization of NFKB1 protein] (PMID 17322126)
- Asbestos, Crocidolite results in decreased expression of and results in increased phosphorylation of NFKBIA protein (PMID 17322126)
- Mevalonic Acid inhibits the reaction [Asbestos, Crocidolite results in decreased expression of and results in increased phosphorylation of NFKBIA protein] (PMID 17322126)
- Dactinomycin inhibits the reaction [Asbestos, Crocidolite results in increased expression of NLRP3 mRNA] (PMID 23937860)
- Interleukin 1 Receptor Antagonist Protein inhibits the reaction [Asbestos, Crocidolite results in increased expression of NLRP3 mRNA] (PMID 23937860)
- NLRP3 protein affects the reaction [Asbestos, Crocidolite results in increased secretion of TFPI2 protein] (PMID 28056339)
- Acetylcysteine inhibits the reaction [Asbestos, Crocidolite results in increased expression of NOS2 mRNA] (PMID 9826428)
- 3-aminobenzamide inhibits the reaction [Asbestos, Crocidolite results in increased activity of PARP1 protein] (PMID 21543585)
- Asbestos, Crocidolite results in increased expression of and results in increased activity of PARP1 protein (PMID 20616036, 21543585)
- Mevalonic Acid inhibits the reaction [Asbestos, Crocidolite results in increased expression of PCNA protein] (PMID 17322126)
- Mevalonic Acid inhibits the reaction [Asbestos, Crocidolite affects the localization of RELA protein] (PMID 17322126)
- Asbestos, Crocidolite inhibits the reaction [RHOA protein binds to Guanosine Triphosphate] (PMID 21257924)
- Asbestos, Crocidolite results in decreased activity of and results in decreased lipidation of RHOA protein (PMID 17322126)
- Mevalonic Acid inhibits the reaction [Asbestos, Crocidolite results in decreased activity of and results in decreased lipidation of RHOA protein] (PMID 17322126)
- tempol inhibits the reaction [Asbestos, Crocidolite inhibits the reaction [RHOA protein binds to Guanosine Triphosphate]] (PMID 21257924)
- tempol inhibits the reaction [Asbestos, Crocidolite results in decreased prenylation of RHOA protein] (PMID 21257924)
- SETD2 protein affects the reaction [Asbestos, Crocidolite results in decreased expression of THBS2 mRNA] (PMID 37147272)
- SETD2 protein affects the susceptibility to Asbestos, Crocidolite (PMID 37147272)
- SOD1 protein inhibits the reaction [Asbestos, Crocidolite results in increased uptake of Iron] (PMID 16272461)
- [Asbestos, Crocidolite results in decreased susceptibility to Asbestos, Crocidolite] which results in decreased expression of TNF protein (PMID 22608188)
- SB 203580 inhibits the reaction [Asbestos, Crocidolite results in increased expression of TNF mRNA] (PMID 18314537)
- Asbestos, Crocidolite results in decreased expression of and results in increased phosphorylation of TP53 protein (PMID 23634900)
- Asbestos, Crocidolite results in increased phosphorylation of and results in increased stability of TP53 protein (PMID 20705543)
- [Asbestos, Crocidolite results in increased oxidation of TXN protein] inhibits the reaction [TXN protein binds to TXNIP protein] (PMID 24885895)
- TXN mRNA inhibits the reaction [Asbestos, Crocidolite results in increased oxidation of TXN protein] (PMID 24885895, 24885895)
- RTKI cpd inhibits the reaction [Asbestos, Crocidolite results in increased secretion of VEGFA protein] (PMID 21762757)
- XRCC1 results in decreased susceptibility to Asbestos, Crocidolite (PMID 20705543)

Effects on cell and tissue processes:
- Asbestos, Crocidolite results in increased actin cytoskeleton reorganization, in Pleura, Epithelial Cells, Cell Line, Tumor (PMID 21257924)
- manganese protoporphyrin inhibits the reaction [Asbestos, Crocidolite results in increased actin cytoskeleton reorganization], in Pleura, Epithelial Cells, Cell Line, Tumor (PMID 21257924)
- 2-(4-morpholinyl)-8-phenyl-4H-1-benzopyran-4-one inhibits the reaction [Asbestos, Crocidolite results in increased activation of protein kinase B activity], in Pleura, Epithelial Cells, Cell Line (PMID 21454801)
- Asbestos, Crocidolite results in decreased activation of protein kinase B activity, in Peritoneum, Epithelial Cells, Cell Line (PMID 21454801)
- Asbestos, Crocidolite results in increased activation of protein kinase B activity, in Pleura, Epithelial Cells, Cell Line (PMID 21454801)
- RTKI cpd inhibits the reaction [Asbestos, Crocidolite results in increased activation of protein kinase B activity], in Pleura, Epithelial Cells, Cell Line (PMID 21454801)
- U 0126 inhibits the reaction [Asbestos, Crocidolite results in increased activation of protein kinase B activity], in Pleura, Epithelial Cells, Cell Line (PMID 21454801)
- [Asbestos, Crocidolite results in increased apoptotic process] which results in increased apoptotic body, in THP-1 Cells, Macrophages (PMID 34953976)
- Asbestos, Crocidolite results in increased apoptotic process, in Lung, Cell Line, Tumor (PMID 17191120)
- Asbestos, Crocidolite results in increased apoptotic process, in THP-1 Cells, Macrophages (PMID 34953976)
- Asbestos, Crocidolite results in increased apoptotic process, in Placenta, Cell Line, Tumor, Intracellular Space (PMID 38301883)
- Asbestos, Crocidolite results in decreased ATP biosynthetic process, in Epithelial Cells, Cells, Cultured (PMID 20616036)
- 2-(2-amino-3-methoxyphenyl)-4H-1-benzopyran-4-one inhibits the reaction [Asbestos, Crocidolite results in decreased cell-cell adhesion], in Pulmonary Alveoli, Epithelial Cells, Cell Line, Tumor (PMID 22573546)
- Asbestos, Crocidolite results in decreased cell-cell adhesion, in Pulmonary Alveoli, Epithelial Cells, Cell Line, Tumor (PMID 22573546)
- 3-aminobenzamide inhibits the reaction [Asbestos, Crocidolite results in increased cell death], in Epithelial Cells, Cells, Cultured (PMID 20616036)
- Asbestos, Crocidolite affects cell death, in Epithelium, Cell Line, Transformed (PMID 11815240)
- [Asbestos, Crocidolite co-treated with IL1B protein] results in increased cell death, in Pleura, Epithelium, Cells, Cultured (PMID 9698594)
- Asbestos, Crocidolite results in increased cell death, in Epithelial Cells, Cells, Cultured (PMID 20616036)
- Asbestos, Crocidolite results in increased cell death, in Epithelial Cells (PMID 19783790)
- Asbestos, Crocidolite results in increased cell death, in Epithelium, Tumor Cells, Cultured (PMID 17322126)
- Asbestos, Crocidolite results in increased cell death, in Epidermis, Cells, Cultured (PMID 16798876)
- Asbestos, Crocidolite results in increased cell death, in Lung, Fibroblasts, Cells, Cultured (PMID 15006637)
- Asbestos, Crocidolite results in increased cell death, in Lung, Cell Line, Tumor (PMID 15006637)
- Asbestos, Crocidolite results in increased cell death, in Bronchi, Epithelial Cells, Cell Line (PMID 29626692)
- Mevalonic Acid inhibits the reaction [Asbestos, Crocidolite results in increased cell death], in Epithelium, Tumor Cells, Cultured (PMID 17322126)
- RELA protein affects the reaction [TNF protein inhibits the reaction [Asbestos, Crocidolite results in increased cell death]], in Epidermis, Cells, Cultured (PMID 16798876)
- TNF protein inhibits the reaction [Asbestos, Crocidolite results in increased cell death], in Epidermis, Cells, Cultured (PMID 16798876)
- Asbestos, Crocidolite results in decreased cell migration, in Epithelium, Cell Line, Transformed (PMID 37147272)
- SETD2 protein affects the reaction [Asbestos, Crocidolite results in decreased cell migration], in Epithelium, Cell Line, Transformed (PMID 37147272)
- Asbestos, Crocidolite affects cellular calcium ion homeostasis, in THP-1 Cells, Macrophages (PMID 34953976)
- Asbestos, Crocidolite results in decreased cellular metabolic process, in A549 Cells (PMID 32123850)
- Asbestos, Crocidolite results in decreased cellular metabolic process, in Pleural Cavity, Epithelium, Cell Line, Transformed (PMID 32123850)
- Asbestos, Crocidolite results in decreased cellular metabolic process, in THP-1 Cells, Macrophages (PMID 34953976)
- Asbestos, Crocidolite results in decreased cellular metabolic process, in Epithelium, Cell Line, Transformed (PMID 37147272)
- Asbestos, Crocidolite results in decreased cellular metabolic process, in Placenta, Cell Line, Tumor, Intracellular Space (PMID 38301883)
- clinoptilolite inhibits the reaction [Asbestos, Crocidolite results in decreased cellular metabolic process], in A549 Cells (PMID 32123850)
- clinoptilolite inhibits the reaction [Asbestos, Crocidolite results in decreased cellular metabolic process], in Pleural Cavity, Epithelium, Cell Line, Transformed (PMID 32123850)
- mordenite inhibits the reaction [Asbestos, Crocidolite results in decreased cellular metabolic process], in A549 Cells (PMID 32123850)
- mordenite inhibits the reaction [Asbestos, Crocidolite results in decreased cellular metabolic process], in Pleural Cavity, Epithelium, Cell Line, Transformed (PMID 32123850)
- SETD2 protein affects the reaction [Asbestos, Crocidolite results in decreased cellular metabolic process], in Epithelium, Cell Line, Transformed (PMID 37147272)
- 2,2'-(hydroxynitrosohydrazono)bis-ethanamine inhibits the reaction [pimagedine inhibits the reaction [[Asbestos, Crocidolite results in increased cellular response to DNA damage stimulus] which results in increased abundance of 8-Hydroxy-2'-Deoxyguanosine]], in A549 Cells (PMID 8579364)
